MNXR184845: reaction in the MetaNetX namespace

Reaction: (E)-4-coumarate (MNXM1370019) = 2',4'-Dihydroxycinnamic acid (MNXM34165)
Not balanced or not checked.
Compounds:
- (E)-4-coumarate (MNXM1370019; chebi:12876), C9H7O3, charge -1, SMILES O=C([O-])/C=C/C1=CC=C(O)C=C1
- 2',4'-Dihydroxycinnamic acid (MNXM34165; chebi:81493), C8H7O2*, charge 0, SMILES [*]/C=C/C1=CC=C(O)C=C1O

The same reaction in each source database:
- ModelSEED rxn42889: 4-Coumarate = 2',4'-Dihydroxycinnamic acid
